Enzyme: benzene 1,2-dioxygenase
EC 1.14.12.3
Class: Oxidoreductases > Acting on paired donors, with incorporation or reduction of molecular oxygen > With NADH or NADPH as one donor, and incorporation of two atoms of oxygen into the other donor
Systematic name: benzene,NADH:oxygen oxidoreductase (1,2-hydroxylating)
Also called: benzene hydroxylase; benzene dioxygenase

## Reaction
- benzene + NADH + H+ + O2 = cis-cyclohexa-3,5-diene-1,2-diol + NAD+

## Reactions in KEGG
- Benzene + Oxygen + NADH + H+ <=> cis-1,2-Dihydrobenzene-1,2-diol + NAD+ (R03543)

## Substrates
- benzene; NADH; H+; O2

## Products
- cis-cyclohexa-3,5-diene-1,2-diol; NAD+

## Pathways
- Chlorocyclohexane and chlorobenzene degradation (map00361)
- Benzoate degradation (map00362)
- Metabolic pathways (map01100)
- Microbial metabolism in diverse environments (map01120)

## Comment
- A system, containing a reductase which is an iron-sulfur flavoprotein (FAD), an iron-sulfur oxygenase and ferredoxin. Requires Fe2+.

## Orthologs
- benzene/toluene/chlorobenzene dioxygenase subunit alpha (todC1, bedC1, K03268)
- benzene/toluene/chlorobenzene dioxygenase subunit beta (todC2, bedC2, K16268)

## History
- EC 1.14.12.3 created 1972

## References
- Gibson DT et al. Oxidative degradation of aromatic hydrocarbons by microorganisms. I. Enzymatic formation of catechol from benzene. Biochemistry 7:2653-62 (1968) PMID:4298226
